L-arginine biosynthesis in Sinorhizobium medicae (strain WSM419) (Ensifer medicae)

Class: Amino-acid biosynthesis

Sub-pathway: L-arginine from L-ornithine and carbamoyl phosphate
Step 2 of 3: Argininosuccinate synthase, gene argG (Smed_3063), UniProt A6UE09, EC 6.3.4.5
  L-citrulline + L-aspartate + ATP = 2-(N(omega)-L-arginino)succinate + AMP + diphosphate + H(+) [RHEA:10932]
  Location: Cytoplasm
  Evidence for the pathway: by sequence model

Sub-pathway: N(2)-acetyl-L-ornithine from L-glutamate
Step 2 of 4: Acetylglutamate kinase, gene argB (Smed_0075), UniProt A6U5K5, EC 2.7.2.8
  N-acetyl-L-glutamate + ATP = N-acetyl-L-glutamyl 5-phosphate + ADP [RHEA:14629]
  Location: Cytoplasm
  Function: Catalyzes the ATP-dependent phosphorylation of N-acetyl-L-glutamate.
  Evidence for the pathway: by sequence model
Step 3 of 4: N-acetyl-gamma-glutamyl-phosphate reductase, gene argC (Smed_0859), UniProt A6U7T4, EC 1.2.1.38
  N-acetyl-L-glutamate 5-semialdehyde + phosphate + NADP(+) = N-acetyl-L-glutamyl 5-phosphate + NADPH + H(+) [RHEA:21588]
  Location: Cytoplasm
  Evidence for the pathway: by sequence model
